Reaction: S-Adenosyl-L-methionine + 5-Hydroxybenzimidazole <=> S-Adenosyl-L-homocysteine + 5-Methoxybenzimidazole
KEGG reaction R12854

## Equation
S-Adenosyl-L-methionine + 5-Hydroxybenzimidazole <=> S-Adenosyl-L-homocysteine + 5-Methoxybenzimidazole

## Compounds
* S-Adenosyl-L-methionine (C00019, C15H22N6O5S)
* S-Adenosyl-L-homocysteine (C00021, C14H20N6O5S)
* 5-Hydroxybenzimidazole (C21764, C7H6N2O)
* 5-Methoxybenzimidazole (C22450, C8H8N2O)

## Substrate-product pairs
* 5-Hydroxybenzimidazole / 5-Methoxybenzimidazole (RC00392)

## Pathways
* Porphyrin metabolism (map00860)
* Metabolic pathways (map01100)

## Enzymes
* 5-hydroxybenzimidazole ribotide O-methyltransferase (EC 2.1.1.405)
* (EC 2.1.1.-)

## Orthologs
* 5-hydroxybenzimidazole ribotide O-methyltransferase (bzaC, K25497)

## Comment
* SAM-dependent methyltransferase
